Biotin carboxylase (accC, PA4848); also called Acetyl-CoA carboxylase subunit A, ACC

Organism: Pseudomonas aeruginosa PAO1
General function: Involved in ligase activity
Specific function: This protein is a component of the acetyl coenzyme A carboxylase complex; first, biotin carboxylase catalyzes the carboxylation of the carrier protein and then the transcarboxylase transfers the carboxyl group to form malonyl-CoA

Reactions
Adenosine triphosphate + Holo-[carboxylase] + Hydrogen carbonate <=> ADP + Phosphate + Carboxybiotin-carboxyl-carrier protein
Acetyl-CoA + Carboxybiotin-carboxyl-carrier protein <=> Malonyl-CoA + Holo-[carboxylase]
a biotinylated [BCCP dimer] + Adenosine triphosphate + Hydrogen carbonate => carboxylated-biotinylated [BCCP dimer] + Hydrogen ion + ADP + Phosphate
Adenosine triphosphate + biotin-[carboxyl-carrier-protein] + Carbon dioxide => ADP + Inorganic phosphate + carboxy-biotin-[carboxyl-carrier-protein]

Metabolites
Acetyl-CoA; Adenosine triphosphate; ADP; Carbon dioxide; Carbonic acid; Hydrogen carbonate; Hydrogen ion; Inorganic phosphate; Malonyl-CoA; Phosphate

Gene Ontology
Function: adenyl nucleotide binding; adenyl ribonucleotide binding; ATP binding; binding; biotin binding; catalytic activity; ligase activity; nucleoside binding; purine nucleoside binding; vitamin binding
Process: metabolic process